Gene Expression, and Fatigue in Puerto Rican Men during Radiotherapy for Prostate Cancer: an exploratory study
Gene Expression, and Fatigue in Puerto Rican Men during Radiotherapy for Prostate Cancer: an exploratory study. Velda J. Gonzalez, et al. P R Health Sci J. ;36(4):223-231. PMC5804490, F3

A network of the top three canonical pathways (Phospholipase C Signaling, Role of NFAT in Regulation of the Immune Response, Gαq Signaling) and its associated differentially expressed genes was generated. Coloring is based on the expression values of the genes, down-regulation in green and, up-regulation in red. The direct and indirect relationships from the Ingenuity knowledge database are shown by solid and dashed lines, respectively. The arrow indicates specific directionality of interactions. GNAS was the only up-regulated gene common in the top three pathways. The canonical pathway is predominantly composed down-regulated genes; however, this is probably due to the fact that, although statistically significant, many of the up-regulated genes did not achieve the cutoff of 2-fold change.

Possible Homo sapiens genes, matched automatically to the figure's text: CP, NAPEPLD, CD79A, RHOH, TPR, LPP, PRKCH, PRKCA, HDAC1, CAMK4, APP, FYN, BLNK, RCAN3, PLEKHA2
Possible Mus musculus genes, matched automatically to the figure's text: Cp, Napepld, Cd79a, Rhoh, Tpr, dm, Lpp, Prkch, Prkca, Hdac1, Camk4, Tag, App, ap, Fyn, Blnk, Rcan3, Plekha2
